5-hydroxykynurenamine + CO2 = 5-hydroxy-L-kynurenine + H(+)
Rhea reaction RHEA:31219

Left side:
- 5-hydroxykynurenamine [5-hydroxykynurenaminium(1+)]: CHEBI:62214; formula C9H13N2O2, charge 1; SMILES Nc1ccc(O)cc1C(=O)CC[NH3+]
- CO2 [carbon dioxide]: CHEBI:16526; formula CO2, charge 0; SMILES O=C=O
Right side:
- 5-hydroxy-L-kynurenine [5-hydroxy-L-kynurenine zwitterion]: CHEBI:62624; formula C10H12N2O4, charge 0; SMILES Nc1ccc(O)cc1C(=O)C[C@H]([NH3+])C(=O)[O-]
- H(+) [hydron]: CHEBI:15378; formula H, charge 1; SMILES [H+]
Reaction SMILES (left to right): NC1=C(C(=O)CC[NH3+])C=C(O)C=C1.O=C=O>>NC1=CC=C(O)C=C1C(=O)C[C@H]([NH3+])C(=O)[O-].[H+]
Status: approved, chemically balanced.
Cross-references: KEGG R04909
